LRRC14B (Homo sapiens): relations recorded in Comparative Toxicogenomics Database

LRRC14B is affected by Nor-9-carboxy-delta9-THC [PMID 30521419]; benzo[a]pyrene [PMID 27901495]; doxorubicin [PMID 29803840]; sulforaphane [PMID 26833863]; sunitinib [PMID 31533062]; triclosan [PMID 30510588]; valproic acid [PMID 29154799].